Pathway: L-arginine degradation via ADI pathway
Organism: Oenococcus oeni (Leuconostoc oenos)

Class: Amino-acid degradation

Sub-pathway: carbamoyl phosphate from L-arginine
Step 2 of 2: Ornithine carbamoyltransferase, catabolic, gene arcB, UniProt Q8VW55, EC 2.1.3.3
  carbamoyl phosphate + L-ornithine = L-citrulline + phosphate + H(+) [RHEA:19513]
  Location: Cytoplasm
  Function: Reversibly catalyzes the transfer of the carbamoyl group from carbamoyl phosphate (CP) to the N(epsilon) atom of ornithine (ORN) to produce L-citrulline.
